Pomp (MGI:MGI:1913787)
Organism: Mus musculus
Type: Gene Ontology causal activity model

Annotated activities:
- Pomp has protein binding; input E330034G19Rik [physical interaction: PMID 23429752]
Other statements:
- Pomp (located in cytoplasm) [direct assay: PMID 23429752]
- Pomp (located in nucleus) [direct assay: PMID 23429752]